MNXR206614: reaction in the MetaNetX namespace

Reaction: 1-alkyl-2-acetyl-sn-glycerol 3-phosphate(2-) + H2O = 1-Alkyl-2-acetyl-sn-glycerol + phosphate
Not balanced or not checked.
Compounds:
- 1-alkyl-2-acetyl-sn-glycerol 3-phosphate(2-) (MNXM1563623; vmhM:C01264), C5H8O7P*, charge -2, SMILES [*]OC[C@H](COP(=O)([O-])[O-])OC(C)=O
- H2O (WATER; mnx:WATER), H2O, charge 0, SMILES [H]O[H]
- 1-Alkyl-2-acetyl-sn-glycerol (MNXM1563625; vmhM:C03820), C5H9O4*, charge 0, SMILES [*]OC[C@H](CO)OC(C)=O
- phosphate (MNXM9; chebi:43474), HO4P, charge -2, SMILES [H]OP(=O)([O-])[O-]

The same reaction in each source database:
- VMH RE3045C: Water + 1-alkyl-2-acetyl-sn-glycerol 3-phosphate(2-) => hydrogenphosphate + 1-Alkyl-2-acetyl-sn-glycerol
